Organism: Mammalia
Source: CORUM 5.0

Subunits:
EPOR
JAK2
MST1R

Complex: EPOR-JAK2-MST1R complex